SusR regulon
Bacteroides dorei DSM 17855, RegPrecise 3

Biological process: Starch utilization
Regulator family: [Other]
Regulator locus tag: BACDOR_02287
Regulog: SusR - Bacteroidaceae
Regulator type: Transcription factor
Regulation mode: repressor
Size: 12 genes in 2 operons
Method: comparative genomics reconstruction; positions are relative to the first gene's start codon

Regulated operons:
- susC-susC-susC-susD-susE-susF-susG. Sites: CATTTATATTTTTT at -193 (score 5.6); CATTTATATTTTTA at -116 (score 5.8). Genes: susC (BACDOR_02280): SusC, outer membrane protein involved in starch binding; susC (BACDOR_02279): SusC, outer membrane protein involved in starch binding; susC (BACDOR_02278): SusC, outer membrane protein involved in starch binding; susD (BACDOR_02277): SusD, outer membrane protein; susE (BACDOR_02276): Outer membrane protein SusE; susF (BACDOR_02275): Outer membrane protein SusF; susG (BACDOR_02274): Alpha-amylase SusG (EC 3.2.1.1).
- susA-susB-susC-BACDOR_02283-susD. Sites: CGTTTATATTTTCA at -167 (score 5.2); CATTTATATTTTTA at -100 (score 5.8). Genes: susA (BACDOR_02286): Alpha-amylase (Neopullulanase) SusA (EC 3.2.1.135); susB (BACDOR_02285): Alpha-glucosidase SusB (EC 3.2.1.20); susC (BACDOR_02284): SusC, outer membrane protein involved in starch binding; BACDOR_02283: Hypothetical protein; susD (BACDOR_02282): SusD, outer membrane protein.
